Vortioxetine
Homo sapiens, Comparative Toxicogenomics Database, MeSH D000078784

Vortioxetine results in decreased expression of protein:
- CDH1, SLC6A4, TJP1 (PMID 38043629)

Vortioxetine binds to protein:
- ADRB1 (PMID 21486038)

Interactions in context:
- Vortioxetine binds to and results in increased activity of HTR1A protein (PMID 21486038)
- Vortioxetine binds to and affects the activity of HTR1B protein (PMID 21486038)
- Ondansetron affects the reaction [Vortioxetine binds to and affects the activity of HTR3A protein] (PMID 21486038)
- Vortioxetine binds to and affects the activity of HTR3A protein (PMID 21486038)
- Vortioxetine binds to and results in decreased activity of HTR7 protein (PMID 21486038)
- Vortioxetine binds to and results in decreased activity of SLC6A4 protein (PMID 21486038)

Effects on cell and tissue processes:
- Vortioxetine affects cellular metabolic process, in Placenta, Cell Line, Tumor, Spheroids, Cellular (PMID 38043629)
- Vortioxetine results in decreased cellular metabolic process, in Human Umbilical Vein Endothelial Cells (PMID 38043629)
- Vortioxetine results in decreased cellular metabolic process, in Placenta, Cell Line, Tumor (PMID 38043629)
- Vortioxetine results in increased cellular metabolic process, in Human Umbilical Vein Endothelial Cells, Spheroids, Cellular (PMID 38043629)
- Vortioxetine results in decreased homotypic cell-cell adhesion, in Placenta, Cell Line, Tumor (PMID 38043629)
- Vortioxetine results in decreased homotypic cell-cell adhesion, in Human Umbilical Vein Endothelial Cells (PMID 38043629)
- [Vortioxetine results in decreased homotypic cell-cell adhesion] which results in increased transport of Sodium Fluoride, in Placenta, Cell Line, Tumor (PMID 38043629)
- [Vortioxetine results in decreased homotypic cell-cell adhesion] which results in increased transport of Sodium Fluoride, in Human Umbilical Vein Endothelial Cells (PMID 38043629)
